# adhesion gpcr
Organism: Homo sapiens
Source: ICELLNET, functional category of intercellular communication
Parent category: ligand

Members (24):
ADCYAP1, C1QL1, C1QL2, C1QL3, C1QL4, FLRT1, FLRT2, FLRT3, LPAR1, NRXN1, NRXN2, NRXN3, PRNP, RTN4RL1, RTN4RL2, SDC1, SDC2, SHANK2, TAX1BP3, TENM1, TENM2, TENM3, TENM4, THY1